DRD3: pathway-derived functional interactions
Reactome functional interaction network. Organism: Homo sapiens.

DRD3 is functionally linked, without direction, to [same complex, shared input] GNAI1, GNAI2, GNAI3, GNAT3, GNB1, GNG2.
DRD3 is inhibited by (-) [inhibition] GPSM1, GPSM3.